Organism: Salmonella enteritidis PT4 (strain P125109)

Sub-pathway: AMP from IMP
Step 1 of 2: Adenylosuccinate synthetase, gene purA (SEN4132), UniProt B5R0P3, EC 6.3.4.4
  IMP + L-aspartate + GTP = N(6)-(1,2-dicarboxyethyl)-AMP + GDP + phosphate + 2 H(+) [RHEA:15753]
  Cofactors: Mg(2+)
  Location: Cytoplasm
  Evidence for the pathway: by sequence model

Pathway: AMP biosynthesis via de novo pathway (purine metabolism) in Salmonella enteritidis PT4 (strain P125109).
